Network: HCMV gB to EGFR-PI3K-NFKB signaling pathway
KEGG network element N00391, Homo sapiens
Type: Pathogen

[Definition]
UL55 -> EGFR

[Steps]
1. UL55 (gB) activates EGFR.

[Perturbants]
- K22773 (UL55)  gB; Betaherpesvirinae envelope glycoprotein B

[Genes]
- EGFR; epidermal growth factor receptor (GeneID 1956)

[Network maps]
- Human cytomegalovirus (HCMV) (nt06167)

[Pathways]
- Human cytomegalovirus infection (hsa05163)

[Diseases]
- Cytomegalovirus infection (H00368)

[References]
- Cinatl J et al. Molecular mechanisms of the modulatory effects of HCMV infection in tumor cell biology. Trends Mol Med 10:19-23 (2004) doi:10.1016/j.molmed.2003.11.002
- Evers DL et al. Cellular stress and signal transduction responses to human cytomegalovirus infection. Microbes Infect 6:1084-93 (2004) doi:10.1016/j.micinf.2004.05.026
- Wang X et al. Epidermal growth factor receptor is a cellular receptor for human cytomegalovirus. Nature 424:456-61 (2003) doi:10.1038/nature01818
